Text mining of the figure suggests these Homo sapiens genes: MTOR, AHR, SGK1, GLI1, ARNT

Caption: LXA4, a potential therapeutic agent against KSHV. (A) The overall anti-inflammatory action of LXA4 in vivo is attributed to its interactions with multiple receptors, including (i) direct activation of ALX as a receptor agonist and (ii) direct activation of the nuclear receptor AhR. (B) Lipoxin modulates hedgehog signaling and adaptive immunity in KSHV-infected cells. Previous work from Sharma-Walia’s lab (, ) has shown that the ALX/FPR receptor is vital for LXA4 signaling and that blocking this receptor elevates the levels of NF-κB, ERK, and COX-2. LXA4 downregulates the AKT pathway in KS-IMM cells and KSHV-infected primary endothelial cells. In the present study, we postulate that LXA4 may be an endogenous ligand that facilitates the translocation of AhR into the nucleus, where it heterodimerizes with the AhR nuclear translocator (ARNT). AhR-ARNT induces the transcription of target genes by the recruitment of various components of the transcriptional machinery, such as ATP-dependent chromatin-remodeling components, such as Brg-1 (the mechanism has been explored in other systems but has yet to be proved in KSHV-infected cells). The proposed mechanism of action of LXA4 is based on our two current findings: (i) the interaction of LXA4 with nucleosome complex components possibly mediated by AhR and (ii) the overall decreased expression of Gli-1 in LXA4-treated PEL cells compared to that in untreated PEL cells. LXA4 inhibits Gli-1 expression noncanonically at the cytoplasmic level through AMPK activation (indicated by “1 Cytoplasm”). The AKT pathway is regulated by AMPK and, in turn, regulates the mTOR/S6 kinase 1 pathway. The phosphorylation of Gli-1 at the Thr 1074 site in LXA4-treated PEL cells suggests the direct inhibition of hedgehog signaling mediated through AMPK. LXA4 treatment decreased PD-L1 expression, which is related to a decrease in AKT activation and the associated inflammation in LXA4-treated BCBL-1 cells. LXA4 also inhibits Gli-1 expression noncanonically at the nuclear level (indicated by “2 Nucleus”). LXA4 treatment of KSHV-infected BCBL-1 cell inhibited HDAC expression and increased SMARCB1 expression. SMARCB1 directly interacts with Gli-1 to repress its transcriptional activity. SMARCB1, importantly, regulates RTA epigenetically to initiate and carry viral lytic gene replication and viral progression.
Paper: Concurrent Control of the Kaposi's Sarcoma-Associated Herpesvirus Life Cycle through Chromatin Modulation and Host Hedgehog Signaling: a New Prospect for the Therapeutic Potential of Lipoxin A4. Kumari Asha, et al. J Virol. 2020 May;94(9):e02177-19. PMC7163125, F10
Pathway figure: LXA4, a potential therapeutic agent against KSHV
